Pathway figure: MicroRNA-93/STAT3 signalling pathway mediates retinal microglial activation and protects retinal ganglion cells in an acute ocular hypertension model
Paper: MicroRNA-93/STAT3 signalling pathway mediates retinal microglial activation and protects retinal ganglion cells in an acute ocular hypertension model. Yayi Wang, et al. Cell Death Dis. 2021 Jan;12(1):41. PMC7791106, F6

Caption: In AOH eyes, downregulated miR-93 releases the repression of downstream target genes of STAT3. Retinal microglial cells markedly activate and overproduce inflammatory cytokines, ultimately leading to retinal ganglion cell (RGC) death. Supplementation with miR-93 can represses STAT3 by binding to the 3′UTR of STAT3, regulating microglia-mediated neuro-inflammation and protecting RGCs against AOH. Thus, miR-93 may serve as a novel target for neuroprotective therapy in glaucoma.
